Map3k10 (MGI:MGI:1346879)
Organism: Mus musculus
Type: Gene Ontology causal activity model

Annotated activities:
- Map3k10 acts causally upstream of or within negative regulation of DNA-templated transcription [direct assay: PMID 15062575]
- Map3k10 acts causally upstream of or within protein phosphorylation [physical interaction: PMID 15062575]
- Map3k10 has protein binding [physical interaction: PMID 15062575]
- Map3k10 has protein kinase activity [direct assay: PMID 15062575]
- Map3k10 has transcription corepressor activity [direct assay: PMID 15062575]